Organism: Mycobacterium sp. (strain MCS)

Sub-pathway: AMP from ADP
Step 1 of 1: Adenylate kinase, gene adk (Mmcs_1047), UniProt Q1BD73, EC 2.7.4.3
  AMP + ATP = 2 ADP [RHEA:12973]
  Location: Cytoplasm
  Evidence for the pathway: by sequence model

Sub-pathway: AMP from adenine
Step 1 of 1: Adenine phosphoribosyltransferase, gene apt (Mmcs_2279), UniProt Q1B9P7, EC 2.4.2.7
  AMP + diphosphate = 5-phospho-alpha-D-ribose 1-diphosphate + adenine [RHEA:16609]
  Location: Cytoplasm
  Evidence for the pathway: by sequence model

Pathway: AMP biosynthesis via salvage pathway (purine metabolism) in Mycobacterium sp. (strain MCS).
